Organism: Homo sapiens
Source: UniProt tissue, tissue

Members (3):
- KIAA0586, MREG, RLBP1

Category: Photoreceptor cells